Pathway: 7,8-dihydroneopterin triphosphate biosynthesis
Organism: Xanthomonas oryzae pv. oryzae (strain KACC10331 / KXO85)

Class: Cofactor biosynthesis

Sub-pathway: 7,8-dihydroneopterin triphosphate from GTP
Step 1 of 1: GTP cyclohydrolase FolE2, gene folE2 (XOO2367), UniProt Q5H0A0, EC 3.5.4.16
  GTP + H2O = 7,8-dihydroneopterin 3'-triphosphate + formate + H(+) [RHEA:17473]
  Evidence for the pathway: by sequence model
